Relations of Homo sapiens DDHD1 in PhosphoSitePlus, through Pathway Commons

DDHD1 has its phosphorylation controlled by CDK1 [PMID 18691976, 20363803, 21712546, 21983960, 22115753, 22496350 and 10 more]; CDK5 [PMID 18691976, 20363803, 21712546, 21983960, 22115753, 22496350 and 8 more]; CSNK2A1 [PMID 34089703].